Reaction: Fluorobenzene + NADH + Oxygen + H+ <=> 4-Fluorocyclohexadiene-cis,cis-1,2-diol + NAD+
KEGG reaction R08103

Equation:
Fluorobenzene + NADH + Oxygen + H+ <=> 4-Fluorocyclohexadiene-cis,cis-1,2-diol + NAD+

Compounds:
* NAD+ (C00003, C21H28N7O14P2)
* NADH (C00004, C21H29N7O14P2)
* Oxygen (C00007, O2)
* H+ (C00080, H)
* Fluorobenzene (C11272, C6H5F)
* 4-Fluorocyclohexadiene-cis,cis-1,2-diol (C16483, C6H7FO2)

Substrate-product pairs:
* NAD+ / NADH (RC00001)
* Fluorobenzene / 4-Fluorocyclohexadiene-cis,cis-1,2-diol (RC00951)

Pathways:
* Fluorobenzoate degradation (map00364)
* Microbial metabolism in diverse environments (map01120)
* Degradation of aromatic compounds (map01220)

Enzymes:
* (EC 1.14.12.-)

Comment:
* fluorobenzene dioxygenase
